Pathway figure: Apoptosis signaling under ER stress conditions
Paper: Signaling Pathways from the Endoplasmic Reticulum and Their Roles in Disease. Hisae Kadowaki, et al. Genes (Basel). 2013 Sep;4(3):306-333. PMC3924831, F2
Text mining of the figure suggests these Homo sapiens genes: BAX, TRAF2, EIF2A, ATF4
Text mining of the figure suggests these Mus musculus genes: Bax, Traf2, Eif2a, Atf4

Caption: Apoptosis signaling under ER stress conditions. Prolonged or severe ER stress, as well as dysfunction of the unfolded protein response (UPR), induces apoptosis signaling, primarily through the IRE1 and PERK pathways. In the IRE1 pathway, activated IRE1 recruits TRAF2 and ASK1 on the ER membrane and activates the ASK1-dependent apoptosis pathway. In addition, the IKK-NFκB pathway is also activated by IRE1-TRAF2 and induces an apoptotic response. Proapoptotic Bcl-2 family members, Bax and Bak, interact with IRE1 and promote its RNase/kinase activity. Moreover, IRE1 induces ER-localized mRNA degradation. In the PERK pathway, ATF4 induced by the PERK-eIF2α pathway upregulates the expression of CHOP, which in turn activates the transcription of GADD34, ER oxidoreductase 1 (ERO1), and many proapoptotic factors. GADD34 then promotes dephosphorylation of eIF2α with PP1, canceling translational attenuation, and leads to an increase of protein loads into the ER. Furthermore, the translational attenuation of global proteins by the PERK-eIF2α pathway also applies to IκB, which has been terminally linked to the activation of NFκB.
